Left side:
- alpha-D-Glc-(1->3)-L-alpha-D-Hep-(1->3)-L-alpha-D-Hep-(1->5)-[alpha-Kdo-(2->4)]-alpha-Kdo-(2->6)-lipid A [glucosyl-(heptosyl)2-(KDO)2-lipid A(6−)]: CHEBI:61997; formula C130H230N2O56P2, charge -6; SMILES CCCCCCCCCCCCCC(=O)O[C@H](CCCCCCCCCCC)CC(=O)O[C@@H]1[C@@H](NC(=O)C[C@@H](CCCCCCCCCCC)OC(=O)CCCCCCCCCCC)[C@H](OC[C@H]2O[C@H](OP(=O)([O-])[O-])[C@H](NC(=O)C[C@H](O)CCCCCCCCCCC)[C@@H](OC(=O)C[C@H](O)CCCCCCCCCCC)[C@@H]2O)O[C@H](CO[C@]2(C(=O)[O-])C[C@@H](O[C@]3(C(=O)[O-])C[C@@H](O)[C@@H](O)[C@@H]([C@H](O)CO)O3)[C@@H](O[C@H]3O[C@H]([C@@H](O)CO)[C@@H](O)[C@H](O[C@H]4O[C@H]([C@@H](O)CO)[C@@H](O)[C@H](O[C@H]5O[C@H](CO)[C@@H](O)[C@H](O)[C@H]5O)[C@@H]4O)[C@@H]3O)[C@@H]([C@H](O)CO)O2)[C@H]1OP(=O)([O-])[O-]
- ATP [ATP(4−)]: CHEBI:30616; formula C10H12N5O13P3, charge -4; SMILES Nc1ncnc2c1ncn2[C@@H]1O[C@H](COP(=O)([O-])OP(=O)([O-])OP(=O)([O-])[O-])[C@@H](O)[C@H]1O
Right side:
- alpha-D-Glc-(1->3)-L-alpha-D-Hep-(1->3)-4-O-PO3(2-)-L-alpha-D-Hep-(1->5)-[alpha-Kdo-(2->4)]-alpha-Kdo-(2->6)-lipid A [glucosyl-heptosyl-4-phosphonatoheptosyl-(KDO)2-lipid A(8−)]: CHEBI:61998; formula C130H229N2O59P3, charge -8; SMILES CCCCCCCCCCCCCC(=O)O[C@H](CCCCCCCCCCC)CC(=O)O[C@@H]1[C@@H](NC(=O)C[C@@H](CCCCCCCCCCC)OC(=O)CCCCCCCCCCC)[C@H](OC[C@H]2O[C@H](OP(=O)([O-])[O-])[C@H](NC(=O)C[C@H](O)CCCCCCCCCCC)[C@@H](OC(=O)C[C@H](O)CCCCCCCCCCC)[C@@H]2O)O[C@H](CO[C@]2(C(=O)[O-])C[C@@H](O[C@]3(C(=O)[O-])C[C@@H](O)[C@@H](O)[C@@H]([C@H](O)CO)O3)[C@@H](O[C@H]3O[C@H]([C@@H](O)CO)[C@@H](OP(=O)([O-])[O-])[C@H](O[C@H]4O[C@H]([C@@H](O)CO)[C@@H](O)[C@H](O[C@H]5O[C@H](CO)[C@@H](O)[C@H](O)[C@H]5O)[C@@H]4O)[C@@H]3O)[C@@H]([C@H](O)CO)O2)[C@H]1OP(=O)([O-])[O-]
- ADP [ADP(3−)]: CHEBI:456216; formula C10H12N5O10P2, charge -3; SMILES Nc1ncnc2c1ncn2[C@@H]1O[C@H](COP(=O)([O-])OP(=O)([O-])[O-])[C@@H](O)[C@H]1O
- H(+) [hydron]: CHEBI:15378; formula H, charge 1; SMILES [H+]
Reaction SMILES (left to right): [H][C@]1([C@H](O)CO)O[C@@](O[C@@H]2C[C@](OC[C@H]3O[C@@H](OC[C@H]4O[C@H](OP(=O)([O-])[O-])[C@H](NC(=O)C[C@H](O)CCCCCCCCCCC)[C@@H](OC(=O)C[C@H](O)CCCCCCCCCCC)[C@@H]4O)[C@H](NC(=O)C[C@@H](CCCCCCCCCCC)OC(=O)CCCCCCCCCCC)[C@@H](OC(=O)C[C@@H](CCCCCCCCCCC)OC(=O)CCCCCCCCCCCCC)[C@@H]3OP(=O)([O-])[O-])(C(=O)[O-])O[C@]([H])([C@H](O)CO)[C@@H]2O[C@H]2O[C@H]([C@@H](O)CO)[C@@H](O)[C@H](O[C@H]3O[C@H]([C@@H](O)CO)[C@@H](O)[C@H](O[C@H]4O[C@H](CO)[C@@H](O)[C@H](O)[C@H]4O)[C@@H]3O)[C@@H]2O)(C(=O)[O-])C[C@@H](O)[C@H]1O.NC1=NC=NC2=C1N=CN2[C@@H]1O[C@H](COP(=O)([O-])OP(=O)([O-])OP(=O)([O-])[O-])[C@@H](O)[C@H]1O>>[H][C@]1([C@H](O)CO)O[C@@](O[C@@H]2C[C@](OC[C@H]3O[C@@H](OC[C@H]4O[C@H](OP(=O)([O-])[O-])[C@H](NC(=O)C[C@H](O)CCCCCCCCCCC)[C@@H](OC(=O)C[C@H](O)CCCCCCCCCCC)[C@@H]4O)[C@H](NC(=O)C[C@@H](CCCCCCCCCCC)OC(=O)CCCCCCCCCCC)[C@@H](OC(=O)C[C@@H](CCCCCCCCCCC)OC(=O)CCCCCCCCCCCCC)[C@@H]3OP(=O)([O-])[O-])(C(=O)[O-])O[C@]([H])([C@H](O)CO)[C@@H]2O[C@H]2O[C@H]([C@@H](O)CO)[C@@H](OP(=O)([O-])[O-])[C@H](O[C@H]3O[C@H]([C@@H](O)CO)[C@@H](O)[C@H](O[C@H]4O[C@H](CO)[C@@H](O)[C@H](O)[C@H]4O)[C@@H]3O)[C@@H]2O)(C(=O)[O-])C[C@@H](O)[C@H]1O.NC1=NC=NC2=C1N=CN2[C@@H]1O[C@H](COP(=O)([O-])OP(=O)([O-])[O-])[C@@H](O)[C@H]1O.[H+]
Status: approved, chemically balanced.

These participants make up RHEA:29919: alpha-D-Glc-(1->3)-L-alpha-D-Hep-(1->3)-L-alpha-D-Hep-(1->5)-[alpha-Kdo-(2->4)]-alpha-Kdo-(2->6)-lipid A + ATP = alpha-D-Glc-(1->3)-L-alpha-D-Hep-(1->3)-4-O-PO3(2-)-L-alpha-D-Hep-(1->5)-[alpha-Kdo-(2->4)]-alpha-Kdo-(2->6)-lipid A + ADP + H(+)
Cross-references: EcoCyc RXN0-5121; MetaCyc RXN0-5121
